furfural degradation

Organisms with evidence: Cupriavidus basilensis
Source: MetaCyc
The source copy stores no step order; order and directions below are inferred from shared metabolites.

Reaction steps:
1. furfural + H2O => 2-(dihydroxymethyl)furan (RXN-15854; spontaneous)
2. 2-(dihydroxymethyl)furan + oxygen => 2-furoate + hydrogen peroxide + H+ (EC 1.1.3.-; RXN-13100)
   no enzyme is linked to this step in the database
3. coenzyme A + 2-furoate + ATP => 2-furoyl-CoA + diphosphate + AMP (EC 6.2.1.31; 2-FUROATE--COA-LIGASE-RXN)
   enzyme: furoyl-CoA synthetase [Cupriavidus basilensis], encoded by hmfD (D5KB54)
4. 2-furoyl-CoA + an oxidized unknown electron carrier + H2O => S-(5-hydroxy-2-furoyl)-CoA + a reduced unknown electron carrier (EC 1.3.99.8; 2-FUROYL-COA-DEHYDROGENASE-RXN)
   enzyme: furoyl-CoA dehydrogenase [Cupriavidus basilensis], encoded by hmfC (D5KB53) + hmfB (D5KB52) + hmfA (D5KB51)
5. S-(5-hydroxy-2-furoyl)-CoA <=> 5-oxo-2-furoyl-CoA (RXN-13095; spontaneous)
6. 5-oxo-2-furoyl-CoA + H2O => (2Z)-2-hydroxypent-2-enedioyl-CoA + H+ (RXN-13096)
   no enzyme is linked to this step in the database
7. (2Z)-2-hydroxypent-2-enedioyl-CoA <=> 2-oxoglutaryl-CoA (RXN-13097; spontaneous)
8. 2-oxoglutaryl-CoA + H2O => H+ + 2-oxoglutarate + coenzyme A (EC 3.1.2.-; RXN-13098)
   enzyme: 2-oxoglutaroyl-CoA hydrolase [Cupriavidus basilensis], encoded by hmfE (D5KB55)

Genes (5): hmfD, hmfC, hmfB, hmfA, hmfE

Identifier: PWY-6997
Pathway class: Detoxification
Expected taxonomic range: Fungi; Bacteria
